# Phloem sieve elements, root

Organism: Arabidopsis thaliana
Source: GreenCells
Tissue: root

Published markers (1):
- GATA20 (GATA transcription factor 20): GATA20; https://doi.org/10.1016/j.devcel.2022.01.008
